1-oleoyl-2-acetoyl-sn-glycerol
Homo sapiens, Comparative Toxicogenomics Database, MeSH C520323

1-oleoyl-2-acetoyl-sn-glycerol results in decreased activity of protein:
- SCN5A (PMID 12796143)

Interactions in context:
- 1-oleoyl-2-acetoyl-sn-glycerol inhibits the reaction [1-Butanol inhibits the reaction [Calcimycin results in increased activity of and results in increased localization of ALOX5 protein]] (PMID 18218859)
- 1-oleoyl-2-acetoyl-sn-glycerol inhibits the reaction [1-Butanol inhibits the reaction [Thapsigargin results in increased activity of and results in increased localization of ALOX5 protein]] (PMID 18218859)
- 1-oleoyl-2-acetoyl-sn-glycerol inhibits the reaction [6-(bromomethylene)tetrahydro-3-(1-naphthaleneyl)-2H-pyran-2-one inhibits the reaction [Calcimycin results in increased activity of and results in increased localization of ALOX5 protein]] (PMID 18218859)
- 1-oleoyl-2-acetoyl-sn-glycerol inhibits the reaction [Propranolol inhibits the reaction [Calcimycin results in increased activity of and results in increased localization of ALOX5 protein]] (PMID 18218859)
- F2RL1 protein affects the reaction [1-oleoyl-2-acetoyl-sn-glycerol results in increased transport of Barium] (PMID 16123040)
